MNXR167612: reaction in the MetaNetX namespace

Reaction: (2E,15Z,18Z,21Z,24Z)-triacontapentaenoyl-CoA + H2O = (3R)-hydroxy-(15Z,18Z,21Z,24Z)-triacontatetraenoyl-CoA
Mass and charge balanced.
Compounds:
- (2E,15Z,18Z,21Z,24Z)-triacontapentaenoyl-CoA (MNXM145974; chebi:76431), C51H80N7O17P3S, charge -4, SMILES CCCCC/C=C\C/C=C\C/C=C\C/C=C\CCCCCCCCCCC/C=C/C(=O)SCCNC(=O)CCNC(=O)[C@H](O)C(C)(C)COP(=O)([O-])OP(=O)([O-])OC[C@H]1O[C@@H](N2C=NC3=C2N=CN=C3N)[C@H](O)[C@@H]1OP(=O)([O-])[O-]
- H2O (WATER; mnx:WATER), H2O, charge 0, SMILES [H]O[H]
- (3R)-hydroxy-(15Z,18Z,21Z,24Z)-triacontatetraenoyl-CoA (MNXM145998; chebi:76430), C51H82N7O18P3S, charge -4, SMILES CCCCC/C=C\C/C=C\C/C=C\C/C=C\CCCCCCCCCCC[C@@H](O)CC(=O)SCCNC(=O)CCNC(=O)[C@H](O)C(C)(C)COP(=O)([O-])OP(=O)([O-])OC[C@H]1O[C@@H](N2C=NC3=C2N=CN=C3N)[C@H](O)[C@@H]1OP(=O)([O-])[O-]

The same reaction in each source database:
- Rhea 39375: (3R)-hydroxy-(15Z,18Z,21Z,24Z)-triacontatetraenoyl-CoA = (2E,15Z,18Z,21Z,24Z)-triacontapentaenoyl-CoA + H2O
